It Takes Two to Tango: A Review of Oncogenic Virus and Host Microbiome Associated Inflammation in Head and Neck Cancer
It Takes Two to Tango: A Review of Oncogenic Virus and Host Microbiome Associated Inflammation in Head and Neck Cancer. Mallory G. McKeon, et al. Cancers (Basel). 2022 Jul;14(13):3120. PMC9265087, F3

Growth and immune evasion of EBV-mediated NPC. Typical pathway for EBV infection and cellular transformation (top). Mechanisms of EBV-mediated cellular transformation and immune evasion (bottom). EBV alters immune checkpoints, including TIM-3 and TRIM29 []. The virus also alters the immune system via modulation of NFkB. []. EBV-specific products LMP1 [] and LMP2 [] also alter the cell cycle and aid in immune evasion []. Figure generated using BioRender.

Possible Homo sapiens genes, matched automatically to the figure's text: CD4, IFNG, TERT, MYC, TRIM29, MICB
Possible Mus musculus genes, matched automatically to the figure's text: Cd4, Ifng, Tert, Myc, Trim29
